CRY1 (cryptochrome 1 (photolyase-like))
Signalling relations curated in SPIKE. Organism: Homo sapiens.

Upstream: BMAL1 activates (+) CRY1 by transcription regulation [Yang 2008, PMID 19106159]
Upstream: SCF-FBXL3 inhibits (-) CRY1 by ubiquitination [Kang 2010, PMID 20304803] [Busino 2007, PMID 17463251]
Upstream: CRY1 regulates (effect not stated) CRY1. Extracted automatically from Kegg XML filespath:hsa04710
Downstream: CRY1 regulates (effect not stated) CRY1. Extracted automatically from Kegg XML filespath:hsa04710
Interacts with: KRTAP4-12 (IP) [PMID 16189514, 16713569]; MDFI (IP) [PMID 16189514, 16713569]; CSNK1E (IP) [PMID 16189514]; CBLB (IP) [PMID 16189514]; PLSCR1 (IP) [PMID 16189514, 16713569]; PER1 (IP) [PMID 16189514]; TRAF2 (IP) [PMID 16189514, 16713569]; BMAL1 [PMID 10531061]; PER2 (IP) [PMID 11533252]; PER3 (IP) [PMID 10531061, 16189514]